Fertilization

Organism: Homo sapiens
Source: Reactome R-HSA-1187000; GO: single fertilization (GO:0007338)

Mammalian fertilization comprises sperm migration through the female reproductive tract, biochemical and morphological changes to sperm, and sperm-egg interaction in the oviduct. Although the broad concepts of fertilization are well defined, our understanding of the biochemical mechanisms underlying sperm-egg binding is limited.
References, PMID: 12479616, 16467268

Part of: Reproduction
Contains the pathways:
- Sperm Motility And Taxes (followed by: Interaction With Cumulus Cells And The Zona Pellucida)
- Interaction With Cumulus Cells And The Zona Pellucida
- Acrosome Reaction and Sperm:Oocyte Membrane Binding

Participating genes (sub-pathways included) (26): ACR, ADAM2, ADAM20, ADAM21, ADAM30, B4GALT1, CATSPER1, CATSPER2, CATSPER3, CATSPER4, CATSPERB, CATSPERD, CATSPERG, CD9, HVCN1, IZUMO1, IZUMO2, IZUMO3, IZUMO4, KCNU1, OVGP1, SPAM1, ZP1, ZP2, ZP3, ZP4